A compound

[Properties]
  Formula: C24H23O14
  Exact mass: 535.1088
  Mol weight: 535.43

[Reactions]
  Cyanidin 3-O-glucoside + Malonyl-CoA <=> this compound + CoA (R06817, EC 2.3.1.171)
  this compound + Malonyl-CoA <=> Cyanidin 3-O-3'',6''-O-dimalonylglucoside + CoA (R07885, EC 2.3.1.-)
  this compound + UDP-glucuronate <=> Cyanidin-3-O-(6''-O-malonyl-2''-O-glucuronyl)glucoside + UDP (R07932, EC 2.4.1.254)

[Pathways]
  Anthocyanin biosynthesis (map00942)

[Classification]
  Lipids > PK  Polyketides > PK12 Flavonoids > PK1201 Anthocyanidins
  Phytochemical compounds > Flavonoids > Flavonoids > Anthocyanidins and anthocyanins
  Glycosides > O-glycosides > Anthocyanin glycosides > Glycosylated cyanidin
  Dietary phytochemicals [br08012.html] > Flavonoids

Name of this compound: Cyanidin 3-O-(6-O-malonyl-beta-D-glucoside)
KEGG compound C12643
Also called: Cyanidin 3-O-(6'-O-malonylglucoside); Cyanidin-3-(6'-malonylglucoside)

[Cross-references]
  CAS: 171828-62-9
  PubChem: 583033
  ChEBI: 31442
  LIPIDMAPS: LMPK12010135
  KNApSAcK: C00006796
  NIKKAJI: J727.276F
